MNXR161249: Phospholipid: diacylglycerol acyltransferase (16:1(9Z)/20:5(5Z,8Z,11Z,14Z,17Z)/22:6(4Z,7Z,10Z,13Z,16Z,19Z))

Reaction: 1,2-Diacyl-sn-glycerol(16:1(9Z)/20:5(5Z,8Z,11Z,14Z,17Z)) (MNXM1091529) + Phosphatidylcholine(20:5(5Z,8Z,11Z,14Z,17Z)/22:6(4Z,7Z,10Z,13Z,16Z,19Z)) (MNXM1093807) = 1-20:5(5Z,8Z,11Z,14Z,17Z)-2-lysophosphatidylcholine (MNXM1091654) + Triacylglycerol (16:1(9Z)/20:5(5Z,8Z,11Z,14Z,17Z)/22:6(4Z,7Z,10Z,13Z,16Z,19Z)) (MNXM1094211)
Not balanced or not checked.
Compounds:
- 1,2-Diacyl-sn-glycerol(16:1(9Z)/20:5(5Z,8Z,11Z,14Z,17Z)) (MNXM1091529; biggM:12dgr1619Z205n3)
- Phosphatidylcholine(20:5(5Z,8Z,11Z,14Z,17Z)/22:6(4Z,7Z,10Z,13Z,16Z,19Z)) (MNXM1093807; biggM:pc205n3226n3)
- 1-20:5(5Z,8Z,11Z,14Z,17Z)-2-lysophosphatidylcholine (MNXM1091654; biggM:1agpc205)
- Triacylglycerol (16:1(9Z)/20:5(5Z,8Z,11Z,14Z,17Z)/22:6(4Z,7Z,10Z,13Z,16Z,19Z)) (MNXM1094211; biggM:tag1619Z205n3226n3)

The same reaction in each source database:
- BiGG PLDAGAT_HDE_EPA_DHA_PC_6_c (Phospholipid: diacylglycerol acyltransferase (16:1(9Z)/20:5(5Z,8Z,11Z,14Z,17Z)/22:6(4Z,7Z,10Z,13Z,16Z,19Z))): 1-20:5(5Z,8Z,11Z,14Z,17Z)-2-lysophosphatidylcholine + Triacylglycerol (16:1(9Z)/20:5(5Z,8Z,11Z,14Z,17Z)/22:6(4Z,7Z,10Z,13Z,16Z,19Z)) = 1,2-Diacyl-sn-glycerol(16:1(9Z)/20:5(5Z,8Z,11Z,14Z,17Z)) + Phosphatidylcholine(20:5(5Z,8Z,11Z,14Z,17Z)/22:6(4Z,7Z,10Z,13Z,16Z,19Z))
